Organism: Homo sapiens
Source: CollecTRI
Content: signed transcription factor to target gene interactions collected from curated and text-mined resources

Targets with no sign in the literature, counted as activated by default (1):
- SNCA (synuclein alpha): GEREDB; PMID 19549071

Transcription factor: ZSCAN21 (zinc finger and SCAN domain containing 21)
